MNXR150414: L-alanyl-tRNA:undecaprenyl-diphospho-N-acetylmuramoyl-(N-acetylglucosamine)-L-alanyl-gamma-D-glutamyl-L-lysyl-(L-alanyl)-D-alanyl-D-alanine alanyltransferase

Reaction: Undecaprenyl-diphospho-N-acetylmuramoyl-(N-acetylglucosamine)-L-alanyl-gamma-D-glutamyl-L-lysyl-(L-alanyl-L-alanyl)-D-alanyl-D-alanine (MNXM1367595) + a tRNAAla (MNXM89576) = Undecaprenyl-diphospho-N-acetylmuramoyl-(N-acetylglucosamine)-L-alanyl-gamma-D-glutamyl-L-lysyl-(L-alanyl)-D-alanyl-D-alanine (MNXM1372241) + L-Alanyl-tRNA (MNXM741304)
Not balanced or not checked.
Compounds:
- Undecaprenyl-diphospho-N-acetylmuramoyl-(N-acetylglucosamine)-L-alanyl-gamma-D-glutamyl-L-lysyl-(L-alanyl-L-alanyl)-D-alanyl-D-alanine (MNXM1367595; chebi:81176), C100H166N10O28P2, charge 0, SMILES CC(=O)N[C@H]1[C@H](O[C@H]2[C@H](O[C@H](C)C(=O)N[C@@H](C)C(=O)N[C@H](CCC(=O)N[C@@H](CCCCNC(=O)[C@H](C)NC(=O)[C@H](C)N)C(=O)N[C@H](C)C(=O)N[C@H](C)C(=O)O)C(=O)O)[C@@H](NC(C)=O)[C@@H](OP(=O)(O)OP(=O)(O)OC/C=C(/C)CC/C=C(/C)CC/C=C(/C)CC/C=C(/C)CC/C=C(/C)CC/C=C(/C)CC/C=C(/C)CC/C=C(/C)CC/C=C(\C)CC/C=C(\C)CCC=C(C)C)O[C@@H]2CO)O[C@H](CO)[C@@H](O)[C@@H]1O
- a tRNAAla (MNXM89576; metacycM:ALA-tRNAs), C28H34N11O21P3*, charge -3, SMILES [*]OP(=O)([O-])OC[C@H]1O[C@@H](N2C=CC(N)=NC2=O)[C@H](O)[C@@H]1OP(=O)([O-])OC[C@H]1O[C@@H](N2C=CC(N)=NC2=O)[C@H](O)[C@@H]1OP(=O)([O-])OC[C@H]1O[C@@H](N2C=NC3=C(N)N=CN=C32)[C@H](O)[C@@H]1O
- Undecaprenyl-diphospho-N-acetylmuramoyl-(N-acetylglucosamine)-L-alanyl-gamma-D-glutamyl-L-lysyl-(L-alanyl)-D-alanyl-D-alanine (MNXM1372241; chebi:81177), C97H161N9O27P2, charge 0, SMILES CC(=O)N[C@H]1[C@H](O[C@H]2[C@H](O[C@H](C)C(=O)N[C@@H](C)C(=O)N[C@H](CCC(=O)N[C@@H](CCCCNC(=O)[C@H](C)N)C(=O)N[C@H](C)C(=O)N[C@H](C)C(=O)O)C(=O)O)[C@@H](NC(C)=O)[C@@H](OP(=O)(O)OP(=O)(O)OC/C=C(/C)CC/C=C(/C)CC/C=C(/C)CC/C=C(/C)CC/C=C(/C)CC/C=C(/C)CC/C=C(/C)CC/C=C(/C)CC/C=C(\C)CC/C=C(\C)CCC=C(C)C)O[C@@H]2CO)O[C@H](CO)[C@@H](O)[C@@H]1O
- L-Alanyl-tRNA (MNXM741304; keggC:C00886), C18H30NO17P2*3, charge 0, SMILES [*][C@@H]1O[C@H](COP(=O)(O)O[C@H]2[C@@H](O)[C@H]([*])O[C@@H]2COP(=O)(O)O[C@H]2[C@@H](O)[C@H]([*])O[C@@H]2CO)[C@@H](OC(=O)[C@H](C)N)[C@H]1O
EC numbers: 2.3.2.-

The same reaction in each source database:
- KEGG R08780 (L-alanyl-tRNA:undecaprenyl-diphospho-N-acetylmuramoyl-(N-acetylglucosamine)-L-alanyl-gamma-D-glutamyl-L-lysyl-(L-alanyl)-D-alanyl-D-alanine alanyltransferase): L-Alanyl-tRNA + Undecaprenyl-diphospho-N-acetylmuramoyl-(N-acetylglucosamine)-L-alanyl-gamma-D-glutamyl-L-lysyl-(L-alanyl)-D-alanyl-D-alanine <=> tRNA(Ala) + Undecaprenyl-diphospho-N-acetylmuramoyl-(N-acetylglucosamine)-L-alanyl-gamma-D-glutamyl-L-lysyl-(L-alanyl-L-alanyl)-D-alanyl-D-alanine
